Organism: Cereibacter sphaeroides (strain ATCC 17023 / DSM 158 / JCM 6121 / CCUG 31486 / LMG 2827 / NBRC 12203 / NCIMB 8253 / ATH 2.4.1.) (Rhodobacter sphaeroides)

Sub-pathway: GMP from guanine
Step 1 of 1: Xanthine-guanine phosphoribosyltransferase, gene gpt (RHOS4_09300), UniProt Q3J3Y6, EC 2.4.2.-, 2.4.2.22
  guanine + 5-phospho-alpha-D-ribose 1-diphosphate => GMP + diphosphate [RHEA:25424]
  xanthine + 5-phospho-alpha-D-ribose 1-diphosphate => XMP + diphosphate [RHEA:10800]
  hypoxanthine + 5-phospho-alpha-D-ribose 1-diphosphate => IMP + diphosphate [RHEA:17973]
  Cofactors: Mg(2+)
  Location: Cell inner membrane; Peripheral membrane protein
  Function: Purine salvage pathway enzyme that catalyzes the transfer of the ribosyl-5-phosphate group from 5-phospho-alpha-D-ribose 1-diphosphate (PRPP) to the N9 position of the 6-oxopurines guanine and xanthine to form the corresponding ribonucleotides GMP (guanosine 5'-monophosphate) and XMP (xanthosine 5'-monophosphate), with the release of PPi. To a lesser extent, also acts on hypoxanthine.
  Evidence for the pathway: by sequence model

Pathway: GMP biosynthesis via salvage pathway (purine metabolism) in Cereibacter sphaeroides (strain ATCC 17023 / DSM 158 / JCM 6121 / CCUG 31486 / LMG 2827 / NBRC 12203 / NCIMB 8253 / ATH 2.4.1.) (Rhodobacter sphaeroides).
